# Etherolenic acid
KEGG compound C16319
Also called: (9Z,11E,1'E,3'Z)-12-(1',3'-Hexadienyloxy)-9,11-dodecadienoic acid

## Properties
Formula: C18H28O3
Exact mass: 292.2038
Mol weight: 292.41

## Reactions
13(S)-HPOT <=> Etherolenic acid + H2O (R07871)

## Pathways
alpha-Linolenic acid metabolism (map00592)

## Classification
Lipids > FA  Fatty acyls > FA10 Fatty ethers

## Cross-references
PubChem: 47205627
ChEBI: 80443
LIPIDMAPS: LMFA10000003
J-GLOBAL: J1.511.089I
